Gys1: innate immunity interactions
Curated in InnateDB. Organism: Mus musculus.

Foxa1 physically associates with Gys1 promoter (physical association; Gys1 DNA). chromatin immunoprecipitation assay, hepatoma cell line, PMID 14521963